# Alanine--glyoxylate aminotransferase 2, mitochondrial (gene AGXT2, UniProt Q9BYV1, HMDBP00396, locus 5p13); also called (R)-3-amino-2-methylpropionate--pyruvate transaminase, AGT 2, Beta-ALAAT II, Beta-alanine-pyruvate aminotransferase, D-AIBAT

Organism: Homo sapiens
Type: enzyme
EC: 2.6.1.44, 2.6.1.40, 2.6.1.18
Location: Mitochondrion (Potential)
General function: Involved in transaminase activity
Specific function: Can metabolize asymmetric dimethylarginine (ADMA) via transamination to alpha-keto-delta-(NN-dimethylguanidino) valeric acid (DMGV). ADMA is a potent inhibitor of nitric-oxide (NO) synthase, and this activity provides mechanism through which the kidney regulates blood pressure.
Domains: Aminotran_3 (PF00202)

## Reactions
reaction R00369 (experimental data)
reaction R00372 (experimental data)

## Pathways
Alanine, aspartate and glutamate metabolism (map00250); Glycine, serine and threonine metabolism (map00260)

## Associated metabolites
Pyridoxal 5'-phosphate; Glyoxylic acid; Glycine (PMID 17139284, 17016423, 15240345, 6703688); L-Glutamic acid; L-Alanine (PMID 17139284, 17016423, 2907870, 6703688); Oxoglutaric acid; Pyruvic acid (PMID 17139284, 17016423, 2632679); 2-Methyl-3-oxopropanoic acid; Famotidine; (R)-beta-Aminoisobutyric acid; Dimethylarginine

## Gene Ontology
Biological process: positive regulation of nitric oxide biosynthetic process; L-alanine catabolic process, by transamination; pyrimidine nucleobase metabolic process; pyrimidine nucleoside catabolic process; glyoxylate catabolic process; glycine biosynthetic process, by transamination of glyoxylate
Cellular component: mitochondrial matrix
Function: transaminase activity; pyridoxal phosphate binding; binding; catalytic activity; transferase activity; transferase activity, transferring nitrogenous groups; cofactor binding
Molecular function: alanine-glyoxylate transaminase activity; (R)-3-amino-2-methylpropionate-pyruvate transaminase activity; pyridoxal phosphate binding

## References
PMID 19608861